Text mining of the figure suggests these Homo sapiens genes: NOXO1, NOXA1, TLR2, TIRAP, MYD88, IRAK2, TLR4, PSG1, IRAK4, TRAF6, NOX4, DUOX2
Text mining of the figure suggests these Mus musculus genes: Noxo1, Noxa1, Tlr2, Tirap, Myd88, Irak2, Tlr4, Irak4, Traf6, Nox4, Duox2

Caption: ROS generation induced by TLR activation. TLR1, TLR2, and TLR4 recruit MyD88 and TRAF6 to activate the NF-κB and MAPK pathways under the action of the ligand Pam3CSK4 or LPS, which can trigger the expressions of inflammatory cytokines such as TNF-α. NOX1 complex is activated by TNF-α signaling, which further leads to increased ROS production. The monomeric TLR4–MD2 complex in response to palmitate treatment generates ROS by NOX2 complex. The direct interaction of TLR4 with NOX4 is essential for LPS-mediated ROS generation and NF-κB activation. TLR4 is the major receptor involved in specific binding of PSG-1 to macrophages, and PSG-1 exerts its effects on macrophage activation via the TLR4/ROS/PI3K/Akt/MAPKs/NF-κB signal pathway. TLR4 activation also leads to increased ROS production through DUOX2.
Paper: Roles of PRR-Mediated Signaling Pathways in the Regulation of Oxidative Stress and Inflammatory Diseases. Pengwei Li, et al. Int J Mol Sci. 2021 Jul;22(14):7688. PMC8306625, F1
Pathway figure: PRR-Mediated Signaling Pathways in the Regulation of Oxidative Stress and Inflammatory Diseases
